Clenbuterol
Mus musculus, Comparative Toxicogenomics Database, MeSH D002976

Clenbuterol results in increased expression of mRNA:
- Acadm, Esrra, Pdk4, Ppargc1a, Tfam (PMID 17446185)
- Il18 (PMID 15178407)

Clenbuterol results in increased expression of protein:
- Il18 (PMID 15178407)
- Ucp1 (PMID 10465291)

Clenbuterol results in increased activity of protein:
- Odc1 (PMID 10353628)

Clenbuterol results in increased stability of protein:
- Odc1 (PMID 10353628)

Interactions in context:
- [Clenbuterol binds to and results in increased activity of ADRB2 protein] which results in decreased uptake of Glucose (PMID 18552870)
- ICI 118551 inhibits the reaction [[Clenbuterol binds to and results in increased activity of ADRB2 protein] which results in decreased uptake of Glucose] (PMID 18552870)
- Alprenolol inhibits the reaction [Clenbuterol results in increased activity of ODC1 protein] (PMID 10353628)
- Metoprolol inhibits the reaction [Clenbuterol results in increased activity of ODC1 protein] (PMID 10353628)
- Propranolol inhibits the reaction [Clenbuterol results in increased activity of ODC1 protein] (PMID 10353628)
- Propranolol inhibits the reaction [Clenbuterol results in increased expression of PPARGC1A mRNA] (PMID 17446185)

Effects on cell and tissue processes:
- Clenbuterol promotes the reaction [INS protein results in increased establishment of protein localization to plasma membrane], in 3T3-L1 Cells (PMID 30591588)
- Clenbuterol promotes the reaction [[INS protein results in increased establishment of protein localization to plasma membrane] which affects the localization of SLC2A4 protein], in 3T3-L1 Cells (PMID 30591588)
